L-aspartate degradation II (aerobic)

Organisms with evidence: Escherichia coli str. K-12 substr. MG1655, Saccharomyces cerevisiae, Hominimerdicola alba 8, Arabidopsis thaliana, Escherichia coli K-12, Neurospora crassa, Synechococcus elongatus PCC 7942 = FACHB-805, Homo sapiens, Solanum lycopersicum
Source: MetaCyc

Reactions in order:
1. L-aspartate [out] + fumarate <=> L-aspartate + fumarate [out] (TRANS-RXN-379)
   enzyme: L-aspartate:fumarate antiport, gene not recorded
2. L-aspartate <=> ammonium + fumarate (EC 4.3.1.1; ASPARTASE-RXN)
   enzyme: aspartate ammonia-lyase [Escherichia coli], encoded by aspA (b4139); cofactors: Mg2+; activated by D-aspartate, L-aspartate, 2-methylaspartate; inhibited by S-2,3-dicarboxyaziridine, 2-amino-3-phosphonopropanoate (competitive), p-hydroxymercuribenzoate, diethylpyrocarbonate, O-phospho-D-serine (competitive), (R)-malate (competitive), 5,5'-dithio-bis-2-nitrobenzoate, diphosphate, citrate, EDTA, propan-1-ol; located in cytosol
3. ammonium + L-glutamate + ATP => H+ + L-glutamine + ADP + phosphate (EC 6.3.1.2; GLUTAMINESYN-RXN)
   enzyme: glutamine synthetase [Saccharomyces cerevisiae], encoded by GLN1 (YPR035W)
   enzyme: glutamine synthetase [Ruminococcus albus], encoded by gluN (Q4ZH57); cofactors: Mg2+
   enzyme: glutamine synthetase [Arabidopsis thaliana], encoded by GLN1;4 (At5g16570), GLN1;1, GLN1;2, GLN1;3
   enzyme: glutamine synthetase [Escherichia coli], encoded by glnA (b3870); cofactors: Mn2+; inhibited by D,L-cyclohexanephosphinothricin (competitive), L-histidine, L-phosphinothricin (competitive), L-serine, glycine, L-alanine (competitive), 2-amino-3-(phosphomethylphosphinyl)propanoate, D-glucosamine 6-phosphate, D,L- γ-hydroxyphosphinothricin (competitive), CTP, AMP, γ-methylphosphinothricin (competitive), L-methionine-D,L-sulphoximine (competitive), L-tryptophan, carbamoyl phosphate, D,L-α-methylphosphinothricin (competitive)
   enzyme: glutamine synthetase, gene not recorded
   enzyme: glutamine synthetase [Arabidopsis thaliana], encoded by GLN2 (At5g35630); located in chloroplast, mitochondrion
   enzyme: glutamine synthetase [Neurospora crassa], encoded by gln-1 (B11H7.090)
   enzyme: L-glutamine synthetase [Synechococcus elongatus], encoded by glnT (Q31KU3)
   enzyme: glutamine synthetase [Homo sapiens], encoded by GLUL (P15104); cofactors: Mg2+
   enzyme: cytosolic glutamine synthetase, gene not recorded
   enzyme: glutamine synthetase [Synechococcus elongatus], encoded by glnN (Q31RW8), glnA (O50210)
   enzyme: glutamine synthetase [Solanum lycopersicum], encoded by GS1
   enzyme: glutamine synthetase [Escherichia coli], encoded by glnA

Genes (14): aspA, GLN1, gluN, GLN1;4, glnA, GLN2, gln-1, glnT, GLUL, glnN, GLN1;1, GLN1;2, GLN1;3, GS1

Identifier: PWY-8291
Pathway class: L-aspartate Degradation
Expected taxonomic range: Bacteria
